arogenate dehydrogenase (NADP(+))
Rhea reaction RHEA:15417

Enzyme classification: EC 1.3.1.78, arogenate dehydrogenase (NADP(+)); EC 1.3.1.79, arogenate dehydrogenase [NAD(P)(+)]
Equation: L-arogenate + NADP(+) = L-tyrosine + CO2 + NADPH
Left side:
- L-arogenate [L-arogenate(1−)]: CHEBI:58180; formula C10H12NO5, charge -1; SMILES [NH3+][C@@H](CC1(C(=O)[O-])C=CC(O)C=C1)C(=O)[O-]
- NADP(+) [NADP(3−)]: CHEBI:58349; formula C21H25N7O17P3, charge -3; SMILES NC(=O)c1ccc[n+]([C@@H]2O[C@H](COP(=O)([O-])OP(=O)([O-])OC[C@H]3O[C@@H](n4cnc5c(N)ncnc54)[C@H](OP(=O)([O-])[O-])[C@@H]3O)[C@@H](O)[C@H]2O)c1
Right side:
- L-tyrosine [L-tyrosine zwitterion]: CHEBI:58315; formula C9H11NO3, charge 0; SMILES [NH3+][C@@H](Cc1ccc(O)cc1)C(=O)[O-]
- CO2 [carbon dioxide]: CHEBI:16526; formula CO2, charge 0; SMILES O=C=O
- NADPH [NADPH(4−)]: CHEBI:57783; formula C21H26N7O17P3, charge -4; SMILES NC(=O)C1=CN([C@@H]2O[C@H](COP(=O)([O-])OP(=O)([O-])OC[C@H]3O[C@@H](n4cnc5c(N)ncnc54)[C@H](OP(=O)([O-])[O-])[C@@H]3O)[C@@H](O)[C@H]2O)C=CC1
Reaction SMILES (left to right): [NH3+][C@@H](CC1(C(=O)[O-])C=CC(O)C=C1)C(=O)[O-].NC(=O)C1=CC=C[N+]([C@@H]2O[C@H](COP(=O)([O-])OP(=O)([O-])OC[C@H]3O[C@@H](N4C=NC5=C4N=CN=C5N)[C@H](OP(=O)([O-])[O-])[C@@H]3O)[C@@H](O)[C@H]2O)=C1>>[NH3+][C@@H](CC1=CC=C(O)C=C1)C(=O)[O-].O=C=O.NC(=O)C1=CN([C@@H]2O[C@H](COP(=O)([O-])OP(=O)([O-])OC[C@H]3O[C@@H](N4C=NC5=C4N=CN=C5N)[C@H](OP(=O)([O-])[O-])[C@@H]3O)[C@@H](O)[C@H]2O)C=CC1
Status: approved, chemically balanced.
Gene Ontology function: GO:0033730 arogenate dehydrogenase (NADP+) activity
Cross-references: MetaCyc RXN-14476; MetaCyc RXN-5682; KEGG R00733

Enzymes curated in Swiss-Prot (2 proteins, 1 organisms):
- Arabidopsis thaliana (Mouse-ear cress): TYRAAT1, Arogenate dehydrogenase 1, chloroplastic (Q944B6); TYRAAT2, Arogenate dehydrogenase 2, chloroplastic (Q9LMR3)

Literature: PMID:16615917, PMID:11905963, PMID:15171683, PMID:7419490, PMID:12354106
